RPS9B (SGD:S000000393)
GO-CAM causal activity model. Organism: Saccharomyces cerevisiae S288C.

Annotated activities:
- RPS9B acts in maturation of SSU-rRNA from tricistronic rRNA transcript (SSU-rRNA, 5.8S rRNA, LSU-rRNA) [PMID 16246728]
- RPS9B acts in positive regulation of translational fidelity [PMID 6273576]
- RPS9B has structural constituent of ribosome [PMID 6814480]
Other statements:
- RPS9B (part of 90S preribosome) [PMID 12150911]
- RPS9B (part of cytosolic small ribosomal subunit) [PMID 6814480]
- RPS9B (part of small-subunit processome) [PMID 15590835]